oleoyl-coenzyme A
Homo sapiens, Comparative Toxicogenomics Database, MeSH C017585

Interactions in context:
- oleoyl-coenzyme A binds to and results in decreased activity of GSTA1 protein (PMID 10542059)
- oleoyl-coenzyme A binds to and results in increased activity of PPARA protein (PMID 11139385)
- oleoyl-coenzyme A binds to and results in increased activity of PPARG protein (PMID 11139385)
